Sodium Selenite (part 1 of 2)
Homo sapiens, Comparative Toxicogenomics Database, MeSH D018038

Sodium Selenite results in increased expression of mRNA:
- ABCF1, ACAA2, ACTB, ADAT3, ADD1, ADSL, AGA, AGAP2, AIDA, AIFM1, AIMP1, AIP, AKIRIN1, ALKBH6, ANAPC11, ANG, ANKRD46, ANXA1, ANXA11, ANXA7, APEX1, APMAP, PDS5B, APRT, ARF5, ARFGAP3, ARHGEF6, ARID5A, ARIH2, ARL2BP, ARL4C, ARL6IP4, ARMCX5, ARPC2, ATG4A, ATG4C, ATP1A4, ATP5F1E, ATP5MC2, ATP5PB, ATP5PD, ATP6V0E2, ATP6V1G2, AUP1, AXIN1, B3GALT6, B3GNT6, B4GAT1, BANP, BAZ1A, BICRA, BLZF1, BORCS7, BRAT1, BTF3P11, C1orf162, C9orf40, CACNA2D3, CACNB1, CALM1, CAMLG, CAMP, CAPNS2, CAPRIN1, CCDC142, CCDC167, CCDC6, CCDC86, CCL21, CCT3, CCT6A, CD14, CD2, CD47, CD52, CD53, CD83, CD8B, CD96, CDC42, CEBPE, CEBPG, CELF6, CFL1, CHAMP1, CHCHD2, FOXN3, CHGA, CHMP2A, CHRAC1, CHSY1, CHURC1, CIR, CITED4, CKS1B, CKS2, CLIC5, CLNS1A, CLPP, CLTA, COA4, COA8, COASY, COL6A2, COMMD8, COPS2, COPS3, COPS5, COPZ1, COQ8B, COQ9, COX14, COX16, COX4I1, COX5A, COX6C, COX8A, COXFA4, CRBN, CREBL2, CRHR1, CSNK1E, CTBP1-DT, CTDNEP1, CXXC5, CYTIP, DAGLB, DALRD3, DAP3, DARS1, DBI, DCTPP1, DDRGK1, DDX18, DDX3X, DDX3Y, DDX41, DDX47, DEFA3, DEPDC5, DGKZ, DHX30, DHX36, DIMT1, DIRC1, DKC1, DLK2, DMWD, DNPEP, DNPH1 (PMID 18175754)
- DNTTIP2, DPH3, DPP3, DUX4L1, DYNC2LI1, DYNLT3, EBPL, ECH1, ECSIT, EEF1DP3, EEF1E1, EEF2, EFCAB14, EGR1, EI24, EID2, EIF3A, EIF3FP2, EIF3H, EIF4B, EIF4EBP2, EIF4G1, EIF4G2, EIF4H, EIF5B, ELP3, EMB, EMC10, EMC8, EN2, ENTR1, ERCC1, ERCC3, ERLIN1, ESYT2, ETFB, ETFDH, EXOSC6, EXT2, EZH1, F8A1, FAAP100, FAF1, FAM117A, FAM135B, FAM162A, TSLIG3C, FARSB, FBL, FBXL12, FBXL5, FBXO32, FCER1A, FEZ1, FKBP2, FNBP1, FNTA, FOS, FOXP1, FSAF1, FXYD5, GAK, GALNT1, GALNT11, GALR3, GARS1, GAS6, GATA3, GGPS1, GIMAP1, GJB4, GLG1, GLOD4, GLUD1, GMFG, GMPS, GNL3LP1, GOLGA5, GOLGA7, GPBP1, GPC1, GPHB5, GPR132, GPR65, GPT, GRB2, GRK6, GSKIP, GSTK1, GTF2F2, GTPBP4, GTPBP6, GZMK, H2AX, H2AZ2, HADHA, HAUS3, HBS1L, HCRT, HDAC7, HEATR1, HEBP2, HECA, HINT1, HLA-A, HLA-E, HLA-G, HMOX2, HNRNPD, HNRNPK, HOXD3, HSF1, HSP90AB1, HSPA8, HSPA9, HSPB9, HSPD1, ICAM3, ICOS, IFNAR2, IFRD2, IGFBP7, IL17RA, IL23A, IL27, IL3RA, IL6, IMPA2, IQGAP2, IRAK4, ISCA2, ISCU, ITGA1, ITGA5, ITPA, JTB, KBTBD11, KCNJ10, KCNN4, KCTD1, KDM5A, KGD4, KHDRBS1, KHSRP, KIR2DS2, KRT35, KRT72, KRTAP19-1, KTN1, LCE1C (PMID 18175754)
- LCE2D, LCMT1, LDHA, LDHB, LDLRAD3, LENG1, LGALS4, LGTN, LHX1, LIMD2, LINC01554, LLPH, LRFN3, LRP10, LRRC45, LRRC47, LSM10, LSM6, LSM8, LTAP1, LTF, LTV1, LY6G6C, LY86, MTDH, MACROH2A1, MAGED1, MAN1C1, MAP2K2, MAP2K6, MAP3K7, MAP7D3, MARK4, MARVELD1, MARVELD2, MATK, MBD6, MCM10, MCTS1, MDH1, MDK, MEA1, MEAF6, MED10, MED4, METTL5, MFNG, MGST1, MIXL1, MMADHC, MMP17, MOB3B, MPHOSPH10, MPLKIP, MPRIP, MRLC2, MRPL12, MRPL17, MRPL18, MRPL20, MRPL32, MRPL42, MRPL45, MRPL57, MRPS15, MRPS17, MRPS2, MRPS24, MRPS26, MRPS34, MRTFA, MT1A, MT1F, MT1H, MTCH1, MTFP1, MTO1, MVB12A, MVK, MYCBP, MYCBP2, MYO9A, NACA, NACA4P, NAP1L1, NBR2, NUCLEOLIN, NDOR1, NDUFA2, NDUFA3, NDUFAB1, NDUFB10, NDUFB4, NDUFS3, NDUFS5, NDUFV2, NEDD9, NEMF, NET1, NEURL1, NEUROG3, NGRN, NLRC5, NME3, NOP58, NPRL2, NR4A2, NRN1, NSL1, NSMCE3, NT5DC1, NUBP2, NUDT5, NUMB, NUP98, NXT1, OBI1, OBSCN, ODAD3, OPA3, OR14J1, OR1N2, OR4K2, OR52H1, OR5W2, OR9G4, ORC4, ORMDL1, ORMDL2, OTOF, OTULINL, PABPC1, PAPOLG, PARG, PARK7, PARP1, PARP10, PCBD1, PCNA, PCNT, PDE7A, PER2, PGM1, PGM2, PHAX, PHKG2, PI4K2B, PIGZ, PIK3C2B, PKD1 (PMID 18175754)
- PLA2G4B, PLD4, PLEC, PLIN1, PLK3, PLP2, PLSCR3, PLXNA1, PMAIP1, PMM2, PMPCA, PNKD, PNP, PNRC1, POLE3, POLR1F, POLR2A, POLR2F, POLR2J2, POLR2L, POP4, PORCN, PPARGC1B, PPHLN1, PPM1D, PPP1R10, PPP2R2D, PPP2R5E, PPP4C, PPP6C, PPRC1, PQBP1, PRDX1, PRDX5, PRELID1, PREX1, PRKCZ, PRPF6, PRPF8, PRR13, PSMA1, PSMA2, PSMA7, PSMB1, PSMB10, PSMB7, PSMC4, PSMD4, PSMD7, PSRC1, PTGER2, PTGER4, PTTG1IP, PUM1, PURB, PUS1, PXMP2, PYM1, RAB21, RAB5C, RABEPK, RAC2, RAD50, RBM15B, RBM8A, RBPJ, PHB2, REPS1, RER1, RHBDL1, RHOH, RIC8A, RING1, RIPOR1, RMP24, RNASE6, RNF220, RNF4, RNF40, RNPEPL1, ROCK1, RPF2, RPIA, RPL10, RPL10A, RPL10L, RPL12, RPL14, RPL15, RPL17, RPL18A, RPL22, RPL22L1, RPL24, RPL28, RPL29, RPL30, RPL32, RPL35A, RPL36AL, RPL37A, RPL4, RPL5, RPL6, RPL7, RPL7A, RPL8, RPL9, RPLP0, RPLP2, RPP25L, RPP40, RPS13, RPS15, RPS16, RPS3, RPS3A, RPS4X, RPS5, RPS6KB2, RPS7, RPSA, RPTOR, RPUSD1, RRAGA, RRAGC, RRP8, RRP9, RRS1, RTN4, RTRAF, RUNX3, RUVBL1, S100A12, S100A8, SAC3D1, SAP30L, SAR1A, SART1, SART3, SATB1, SBDS, SCAMP2, SCAND1, SCRIB, SDHAF2, SDHB, SEC11A, SEC24B, SEC61G (PMID 18175754)
- SEC63, SELENOF, SELENOK, SELPLG, SEM1, SEPHS1, SEPTIN7, SERF1B, SERINC3, SERPINA11, SF3A1, SF3B5, SFMBT1, SGSM3, SH2D3A, SH3BP5, SH3KBP1, SHC1, SHOC2, SHTN1, SIPA1L1, SIRPB2, SIT1, SKAP1, SKP1, SLAMF1, SLC16A11, SLC25A5, SLC30A9, SLC35B1, SLC39A9, SLC43A3, SMAD3, SND1, SNHG32, SNRPF, SNTA1, SNU13, SNUPN, SNX1, SNX19, SOD1, SORBS3, SPHK2, SREK1IP1, SRP72, SRPRA, SRSF1, SRSF3, SRSF7, SS18L2, SSB, SSBP1, SSR2, SSU72, ST13, ST3GAL1, STARD4, STARD7, STAT4, STAU1, STAU2, STK10, STUB1, SUCLG1, SYPL1, SYTL3, TAF7, TBC1D9B, TBCA, TBL2, TCEAL8, TCF7, TCIM, TCOF1, TDRD3, TERF2IP, TGIF1, THAP4, THBS2, THYN1, TIMM9, TMA7, TMED10, TMED5, TMEM115, TMEM126A, TMEM14C, TMEM184C, TMEM203, TMEM205, TMEM208, TMEM223, TMEM230, TNFRSF4, TNIP1, TOM1L2, TOP1MT, TPRKB, TPT1P8, TRA2B, TRADD, TRERF1, TRIB3, TRIM24, TRIM35, TRMT10C, TRMT112, TRPC4AP, TSEN2, TSEN34, TSHZ1, TTC27, TTC3, TTC38, TUBGCP6, TUFM, TUSC2, TUSC3, TXNDC15, TXNDC17, U2AF1, UBA52, UBE2D2, UBE2V2, UBXN1, UCHL5, UFD1, UGT1A6, UNG, UQCR11, UQCRB, UQCRC1, USP47, UTS2R, UXT, VAT1, VDAC2, VIM, VMA12, VPS29, VPS51, WDR6, WDR74, WDR81, WTAP, WWC2-AS2, XBP1, XKR8, XRCC5 (PMID 18175754)
- YPEL1, YTHDC1, YWHAB, YY1, ZAP70, ZBTB11, ZC3H15, ZDHHC14, ZFP36, ZFP36L2, ZFPM1, ZGPAT, ZMYM6, ZMYND11, ZNF148, ZNF268, ZNF280D, ZNF319, ZNF341, ZNF354B, ZNF443, ZNF511, ZNF573, ZNF671, ZNF777, ZNF84, ZNHIT3, ZRANB2, ZZZ3 (PMID 18175754)
- ABCA1, ABCC3, ADGRL4, AFG1L, ANKRA2, APOL6, ASAH2, ASNS, ATF5, BTG2, CBS, CDKN1A, CHAC1, CLGN, CSTA, CXCL2, DDIT3, DGKA, EDA2R, EPAS1, EREG, F2RL2, FDXR, FHL2, FMN2, GCC1, GCLC, GDF15, GOT1, GSTM3, H4C3, HAX1, HMBOX1, IER3, IFRD1, IFT27, INHBE, LPXN, MDM2, MKNK2, MSC, MTHFD2, NAMPT, NFE2L1, NIBAN1, NINJ1, NQO1, NTN4, PAPPA, PAPPA2, PCK2, PDGFA, PHLDA1, PID1, PLK2, PPP1R15A, PRDM1, PSAT1, PSG4, PSTPIP2, PTCHD4, PTPRM, RBCK1, RRM2B, SERPINB2, SESN1, SESN2, SGTB, SLC1A5, SLC25A30, SLC25A51, SLC6A9, SLC7A11, SLC7A5, SLC9A1, SLFN5, SNORA71D, SQSTM1, STC2, STOM, TCEA1, TES, TM6SF1, TMEM156, TNFSF18, TOX2, TP53INP1, TRIM16L, TRIM22, TRIM25, TUBE1, UGT2B7, UNC5B, UPP1, VEGFA, VEGFC, VLDLR, WARS1, XAF1, YIPF1, ZBTB44, ZNF260 (PMID 24383545)
- BAK1, BAX, BIRC2, BRAF, CASP9, CCND1, CCNE1, CD70, CDC37, CDK17, CDK4, CDK5R1, CDKN1C, CDKN2B, GSTT1, PDCD2, PFDN5, RBBP4, TFDP1 (PMID 16705456)
- GRIK1, GRIK3, P4HA1, RAB3B, RAB4A, SCARB1, SELENOW, SORT1, TRNAU1AP (PMID 18514395)
- APC, GSTP1, SCARA3 (PMID 18676679)
- GPX1, SELENOP (PMID 12896980)
- BBC3 (PMID 28161410)
- GPX4 (PMID 14642406)
- TERT (PMID 14673504)
- TXNRD1 (PMID 18405881)

Sodium Selenite results in decreased expression of mRNA:
- ABCB11, ABCD1, ACAN, ACOT11, ADAM11, ADAM12, ADIPOQ, AGMO, AGR2, AIF1L, AKAP19, ANGEL1, ANGPTL2, APCDD1, APOBEC3F, ARHGAP6, ARHGEF1, ARK2N, ARNT2, ART4, ASCC3, ASCL1, ASIC2, ATAD2B, ATP2B3, ATP6V0A1, ATP8B1, BAG5, BATF3, BBS4, BCL9, BIK, BRF1, BTBD7, C5orf46, C8A, C9, CACNA2D4, CARF, CCBE1, CCDC69, CCSAP, CD84, CDC14B, CDH2, CDK17, CDKN3, CELA1, CENPE, CENPK, CEP76, CEP85, CETN2, CHAF1B, CHML, CHMP6, CIB3, CLCC1, CLCN1, CLCN6, CLDN18, CLEC1B, CLPTM1, CNDP1, CNEP1R1, CRMP1, CSHL1, CSN1S1, CSRNP2, CSRP3, CTC1, CX3CR1, CYP2S1, DBF4B, DCAF4L2, DDI2, DDIT4L, DFFB, DGKQ, DLG4, DLGAP2, DOCK4, DRAM1, DSC2, DYNC1LI2, E2F3, EDRF1, EEF1AKMT3, EGR4, ELFN2, EMC3, EMILIN3, ENPEP, ENTPD7, EPS8, EXOG, FARP1, FAT2, FERMT2, FLT1, FNBP1L, FOXRED2, FRMD8P1, FRS2, FUT6, FUT7, GAS8-AS1, GATM, GBA3, GCL, GCNT3, GHR, GON4L, GPATCH11, GPR161, GPR19, GPR39, GRAMD1B, GRAMD2B, GRAMD4, GRHL1, GSK3B, GUCY1A1, GULP1, H1-0, H2BC10, H2BC15, H2BC6, HBE1, HBG1, HBQ1, HERC6, HES2, HGF, HIPK2, HMGN5, HOXB6, HPN, IDUA, IFIT5, IFNE, IGF2BP2, IL10RB, IL22RA2, ITCH, ITK, KAT2B, KCNA2, KCNA5, KCNAB1 (PMID 18175754)
- KCNH4, KCNJ13, KCNS2, KDM1B, KIF4A, KLF7, KLHL7, KRT38, LAMC1, LCE1F, LCMT2, LDOC1, LGALS13, LILRA5, LMTK3, LOXL2, LPA, LRP12, LRSAM1, LTBP1, MAFG, MAGEC1, MAML3, MAMLD1, MAP4K5, MAPK8, MCAM, MCF2L, MCM3AP-AS1, METTL16, METTL17, MGARP, MICAL2, MKRN3, MLANA, MOCOS, MOGAT3, MPV17L, MTNR1A, MTRF1L, MXRA8, MYBL1, MYBPC3, MYL3, MYOM1, NANOG, NDRG4, NELFA, NF1, NFE2L3, NKAIN1, NMNAT3, NPR1, NPTN, NR6A1, NT5C3B, NUBPL, OPN1SW, OPTC, OR10A4, OR13C4, OR13C5, OR13F1, OR14A16, OR1Q1, OR2W3, OR4C15, OR52B4, OR52K2, OR52W1, OR6Y1, OR7D4, OR8D2, OXER1, P2RX4, P2RY10, P2RY4, PART1, PATE1, PAXBP1, PCDHB4, PDZK1IP1, PER3, PHC3, PKHD1L1, PLCH2, PLEKHA4, PLK2, PON1, PON2, POU5F2, PROKR2, PRXL2C, PSEN1, PTP4A3, PTPA, PTPN18, PXN, PYGM, PYY, RAB27B, RAPH1, RBBP9, RBM23, REG1B, RELCH, RELT, RFX5, RGS20, RIT2, RMDN2, RPS6KL1, RSPH14, S100A16, S100Z, SCAPER, SCD5, SCN2B, SETD5, SH3BP4, SLC14A1, SLC22A11, SLC22A13, SLC22A2, SLC25A40, SLC30A3, SLC35D1, SLC45A2, SLC5A7, SLC6A5, SMCO2, SMIM7, SMO, SMOX, SORCS1, SPACA1, SPAG9, SPDL1, SPO11, SPP2, SS18, SSPN, SSTR3, ST3GAL6, STARD13, STARD6, STEEP1, SULF1, SYNJ1, TAF5 (PMID 18175754)
- TARDBP, TAS2R19, TAS2R31, TAS2R43, TBL1XR1, TCAF2, TFF2, TG, TIGD7, TINCR, TLR7, TMA16, TMC7, TMED4, TMEM140, TMEM168, TMEM47, TMEM94, TMIGD2, TMSB15A, TNFRSF11B, TNFRSF9, TNFSF4, TNNC1, TNNI3K, TNP2, TOP3B, TP53I11, TP53TG3, TPRA1, CD300LB, TRH, TRMT1L, TRPM5, TSHB, TSPAN12, TTC39B, TUB, TUBB4A, TYRO3, UBE2C, UBE2DNL, VAMP4, VASH2, VEGFA, VKORC1, VN1R3, WDFY1, WDR83, WNT11, XAGE2, YIF1B, ZBP1, ZDHHC13, ZNF134, ZNF135, ZNF224, ZNF329, ZNF616, ZNF823 (PMID 18175754)
- AKT1, BIRC3, CASP10, CASP3, CCNC, CCND2, CCNG1, CDC6, CDK5, CDK7, CDK9, DAPK1, DAXX, DDIT3, GADD45A, GRB10, GRB2, GSTO1, KDM5A, LTB, MAP2K1, MAP2K6, MAP3K14, MAPK12, MGST1, MNAT1, NME2, PCNA, PDE1B, PRODH, TNFRSF25, TNFSF10 (PMID 16705456)
- ABCA8, ANLN, ASPM, BMP4, CCNA2, CCNB1, CENPF, COL3A1, FAM111B, FBXO5, FMO3, GMNN, H4C2, HSPA2, KIF14, KNL1, MKI67, NCAPG, NDC80, NUF2, PGAP2, RGS2, STIL, TMPO, TOP2A, UIMC1 (PMID 24383545)
- BRCA1, BRCA2, EP300, RAD51 (PMID 10344722)
- AR, KLK3, VDR (PMID 16928829)
- DNMT1, DNMT3A (PMID 18676679)
- SNAP23 (PMID 18514395)
- TXNRD2 (PMID 19486940)

Sodium Selenite results in increased expression of protein:
- ATF4, ATF6, BAX, DDIT3 (PMID 34520753)
- ATG5, BECN1, CDKN1A, CDKN2A (PMID 25204997)
- GSR, NOS1, SOD2 (PMID 21215776)
- GPX3, SELENOP (PMID 17536041)
- GPX1 (PMID 16632112)
- GPX4 (PMID 37716422)
- GSTP1 (PMID 18676679)
- HSPA5 (PMID 28161410)
- JUN (PMID 17346688)
- MAPK9 (PMID 18728404)
- SOD1 (PMID 24535002)
- TXNRD1 (PMID 12663510)
- TXNRD2 (PMID 31585128)

Sodium Selenite results in decreased expression of protein:
- BCL2, CASP12, EIF2AK3 (PMID 34520753)
- DNMT1, HDAC3 (PMID 18676679)
- EP300, RAD51 (PMID 10344722)
- AR (PMID 16928829)
- SOD1 (PMID 31585128)
- TXNRD1 (PMID 18405881)

Sodium Selenite results in increased phosphorylation of protein:
- MAPK1, MAPK3, TP53 (PMID 15845651)
- EIF2S1, MAPK8 (PMID 34520753)
- AKT1 (PMID 12896980)
- ATM (PMID 36113632)
- RELA (PMID 21215776)

Sodium Selenite results in increased activity of protein:
- CASP3 (PMID 21215776)
- GPX1 (PMID 15203190)
- RAC1 (PMID 12896980)
- SOD1 (PMID 24535002)
- TERT (PMID 14673504)
- TXNRD1 (PMID 12663510)
- TXNRD2 (PMID 19486940)

Sodium Selenite results in increased cleavage of protein:
- CASP3, CASP4, CASP7, CASP9 (PMID 28161410)
- CASP8 (PMID 34520753)
- PARP1 (PMID 15845651)

Sodium Selenite affects the expression of mRNA:
- CASP7, CLK3, RBBP6 (PMID 16705456)
- ESR2, NR3C1, PGR (PMID 16928829)

Sodium Selenite results in decreased activity of protein:
- JUN, MAPK8 (PMID 10644709)
- PTPN1 (PMID 22366233)
- TXNRD1 (PMID 18405881)

Sodium Selenite results in decreased methylation of promoter:
- APC, GSTP1, SCARA3 (PMID 18676679)

Sodium Selenite affects the localization of protein:
- CHUK (PMID 36113632)
- FUS (PMID 31585128)
- SOD1 (PMID 21215776)

Sodium Selenite results in decreased phosphorylation of protein:
- MAPK1, MAPK3 (PMID 21215776)

Sodium Selenite affects the expression of protein:
- CRP (PMID 12867288)

Sodium Selenite affects the activity of protein polymorphism:
- GPX4 (PMID 18400727)

Sodium Selenite affects the expression of protein polymorphism:
- GPX4 (PMID 18400727)

Sodium Selenite results in decreased methylation of:
- H3-4 (PMID 18676679)

Sodium Selenite results in increased acetylation of:
- H3-4 (PMID 18676679)

Sodium Selenite results in decreased secretion of protein:
- KLK3 (PMID 18760546)

Sodium Selenite results in increased secretion of protein:
- SELENOP (PMID 18972406)

Sodium Selenite results in increased glutathionylation of protein:
- TUBA4A (PMID 31585128)

Sodium Selenite results in increased expression of mRNA alternative form:
- TXNRD1 (PMID 18405881)

Sodium Selenite results in increased oxidation of protein:
- TXNRD1 (PMID 19486940)

Interactions in context:
- Sodium Selenite inhibits the reaction [arsenite results in increased expression of ABCC2 protein] (PMID 34678219)
- Sodium Selenite inhibits the reaction [arsenite results in increased expression of ABCC4 protein] (PMID 34678219)
- dimethyl mercaptosuccinate inhibits the reaction [Sodium Selenite inhibits the reaction [TGFB1 protein results in increased expression of ACTA2 protein]] (PMID 16757516)
- Sodium Selenite inhibits the reaction [TGFB1 protein results in increased expression of ACTA2 protein] (PMID 16757516)
- [Sodium Selenite co-treated with (1,2-bis(1,2-benzisoselenazolone-3(2H)-ketone))ethane] results in decreased expression of and affects the localization of APEX1 protein (PMID 28757135)
- [Sodium Selenite co-treated with (1,2-bis(1,2-benzisoselenazolone-3(2H)-ketone))ethane] results in decreased expression of APEX1 mRNA (PMID 28757135)
- Acetylcysteine inhibits the reaction [Sodium Selenite results in decreased expression of AR mRNA] (PMID 16928829)
- Acetylcysteine inhibits the reaction [Sodium Selenite results in decreased expression of AR protein] (PMID 16928829)
- Sodium Selenite inhibits the reaction [IL6 protein results in increased activity of AR protein] (PMID 17346688)
- [Sodium Selenite results in decreased activity of SP1 protein] which results in decreased expression of AR protein (PMID 16928829)
- [Sodium Selenite results in increased expression of JUN protein] which results in decreased activity of AR protein (PMID 17346688)
- 4-phenylbutyric acid inhibits the reaction [Sodium Selenite results in increased expression of ATF6 protein] (PMID 34520753)
- Acetylcysteine inhibits the reaction [Sodium Selenite results in increased expression of ATF6 protein] (PMID 34520753)
- [Sodium Selenite co-treated with (1,2-bis(1,2-benzisoselenazolone-3(2H)-ketone))ethane] results in increased expression of BAX protein (PMID 28757135)
- [Sodium Selenite co-treated with (1,2-bis(1,2-benzisoselenazolone-3(2H)-ketone))ethane] results in decreased expression of BCL2 protein (PMID 28757135)
- CALCA protein results in decreased susceptibility to Sodium Selenite (PMID 16222118)
- [Sodium Selenite co-treated with (1,2-bis(1,2-benzisoselenazolone-3(2H)-ketone))ethane] results in increased cleavage of CASP3 protein (PMID 28757135)
- Sodium Selenite inhibits the reaction [methylselenic acid results in increased cleavage of CASP7 protein] (PMID 28161410)
- [Sodium Selenite co-treated with (1,2-bis(1,2-benzisoselenazolone-3(2H)-ketone))ethane] results in decreased expression of CCNB1 mRNA (PMID 28757135)
- [Sodium Selenite co-treated with (1,2-bis(1,2-benzisoselenazolone-3(2H)-ketone))ethane] results in decreased expression of CCNB1 protein (PMID 28757135)
- [Sodium Selenite co-treated with (1,2-bis(1,2-benzisoselenazolone-3(2H)-ketone))ethane] results in increased expression of CDKN1A mRNA (PMID 28757135)
- [Sodium Selenite co-treated with (1,2-bis(1,2-benzisoselenazolone-3(2H)-ketone))ethane] results in increased expression of CDKN1A protein (PMID 28757135)
- Sodium Selenite inhibits the reaction [mono-(2-ethylhexyl)phthalate results in increased activity of CDKN1A protein] (PMID 21515331)
- 4-phenylbutyric acid inhibits the reaction [Sodium Selenite results in increased phosphorylation of EIF2S1 protein] (PMID 34520753)
- [Sodium Selenite co-treated with (1,2-bis(1,2-benzisoselenazolone-3(2H)-ketone))ethane] results in decreased expression of FOS mRNA (PMID 28757135)
- [Sodium Selenite co-treated with (1,2-bis(1,2-benzisoselenazolone-3(2H)-ketone))ethane] results in decreased expression of FOS protein (PMID 28757135)
- Sodium Selenite promotes the reaction [TUBA4A protein binds to FUS protein] (PMID 31585128)
- GPX4 gene SNP inhibits the reaction [Sodium Selenite results in increased activity of GPX1 protein] (PMID 18400727)
- GPX4 gene SNP inhibits the reaction [Sodium Selenite results in increased expression of GPX1 protein] (PMID 18400727)
- GPX4 gene SNP inhibits the reaction [Sodium Selenite results in increased activity of GPX3 protein] (PMID 18400727)
- GPX4 gene SNP inhibits the reaction [Sodium Selenite results in increased expression of GPX3 protein] (PMID 18400727)
- alpha-Tocopherol inhibits the reaction [Sodium Selenite results in increased expression of GPX4 mRNA] (PMID 14642406)
- Arachidonic Acid promotes the reaction [Sodium Selenite results in increased expression of and results in increased activity of GPX4 protein] (PMID 14642406)
- Docosahexaenoic Acids inhibits the reaction [Sodium Selenite results in increased expression of and results in increased activity of GPX4 protein] (PMID 14642406)
- Docosahexaenoic Acids promotes the reaction [Sodium Selenite results in increased expression of GPX4 mRNA] (PMID 14642406)
- GPX4 gene SNP affects the susceptibility to Sodium Selenite (PMID 18400727)
- IL1B protein promotes the reaction [Sodium Selenite results in increased expression of and results in increased activity of GPX4 protein] (PMID 14642406)
- IL1B protein promotes the reaction [Sodium Selenite results in increased expression of GPX4 mRNA] (PMID 14642406)
- Linoleic Acids, Conjugated promotes the reaction [Sodium Selenite results in increased expression of GPX4 mRNA] (PMID 14642406)
- Sodium Selenite inhibits the reaction [Matrines results in decreased expression of GPX4 protein] (PMID 37716422)
- Sodium Selenite results in increased expression of and results in increased activity of GPX4 protein (PMID 14642406)
- TNF protein affects the reaction [Sodium Selenite results in increased activity of GPX4 protein] (PMID 14642406)
- TNF protein affects the reaction [Sodium Selenite results in increased expression of GPX4 mRNA] (PMID 14642406)
- Sodium Selenite affects the reaction [H3-4 protein modified form binds to GSTP1 promoter] (PMID 18676679)
- Sodium Selenite inhibits the reaction [GSTP1 protein SNP binds to and results in increased glutathionylation of Dinitrochlorobenzene] (PMID 22401947)
- Sodium Selenite inhibits the reaction [TGFB1 protein results in increased expression of HGF protein] (PMID 16757516)
- [Sodium Selenite results in increased abundance of Selenium] inhibits the reaction [[Cadmium Chloride results in increased abundance of Cadmium] which results in decreased expression of HSD11B2 mRNA] (PMID 35384129)
- [Sodium Selenite results in increased abundance of Selenium] inhibits the reaction [[Cadmium Chloride results in increased abundance of Cadmium] which results in decreased expression of HSD11B2 protein] (PMID 35384129)
- Sodium Selenite inhibits the reaction [TNF protein results in increased expression of ICAM1 mRNA] (PMID 11888521)
- Sodium Selenite inhibits the reaction [TNF protein results in increased expression of ICAM1 protein] (PMID 11888521)
- Sodium Selenite inhibits the reaction [IL6 protein results in increased expression of KLK3 protein] (PMID 17346688)
- Sodium Selenite inhibits the reaction [TGFB1 protein results in increased expression of IL6 protein] (PMID 16757516)
- INS protein inhibits the reaction [Sodium Selenite results in increased secretion of SELENOP protein] (PMID 18972406)
- MAPK8 protein affects the reaction [Sodium Selenite results in decreased activity of JUN protein] (PMID 10644709)
- [Sodium Selenite co-treated with (1,2-bis(1,2-benzisoselenazolone-3(2H)-ketone))ethane] results in decreased expression of JUN mRNA (PMID 28757135)
- [Sodium Selenite co-treated with (1,2-bis(1,2-benzisoselenazolone-3(2H)-ketone))ethane] results in decreased expression of JUN protein (PMID 28757135)
- Mn(III) 5,10,15,20-tetrakis(N-methylpyridinium-2-yl)porphyrin inhibits the reaction [Sodium Selenite results in decreased expression of KLK3 protein] (PMID 16928829)
- Sodium Selenite inhibits the reaction [Metribolone results in increased expression of KLK3 protein] (PMID 16928829)
- [Sodium Selenite co-treated with (1,2-bis(1,2-benzisoselenazolone-3(2H)-ketone))ethane] results in increased expression of MAP1LC3B protein modified form (PMID 28757135)
- Acetylcysteine inhibits the reaction [Sodium Selenite results in increased phosphorylation of and results in increased activity of MAPK8 protein] (PMID 18728404)
- Acetylcysteine inhibits the reaction [Sodium Selenite results in increased phosphorylation of MAPK8 protein] (PMID 34520753)
- Dithiothreitol inhibits the reaction [Sodium Selenite results in decreased activity of MAPK8 protein] (PMID 10644709)
